EC 3.2.1.166: heparanase (BRENDA) (part 4 of 4)
Reaction: endohydrolysis of (1->4)-beta-D-glycosidic bonds of heparan sulfate chains in heparan sulfate proteoglycan

Messore, A.; Madia, V.N.; Pescatori, L.; Saccoliti, F.; Tudino, V.; De Leo, A.; Bortolami, M.; De Vita, D.; Scipione, L.; Pepi, F.; Costi, R.; Rivara, S.; Scalvini, L.; Mor, M.; Ferrara, F.F.; Pavoni, E.; Roscilli, G.; Cassinelli, G.; Milazzo, F.M.; Battistuzzi, G.; Di Santo, R.; Giannini, G. Novel symmetrical benzazolyl derivatives endowed with potent anti-heparanase activity (2018), J. Med. Chem., 61, 10834-10859 .
Organisms: Homo sapiens
Protein: HPSE (Q9Y251)
Natural substrates and products: heparan sulfate + H2O -> ?
Substrates and products: fondaparinux assay method
Inhibitors (-): (((2,2'-(((carbonylbis(azanediyl))bis(3-fluoro-4,1-phenylene))bis-(1H-benzo[d]imidazole-2,5-diyl))bis(acetyl))bis(azanediyl))bis-(methylene))diboronic acid; (((2,2'-(((carbonylbis(azanediyl))bis(3-fluoro-4,1-phenylene))bis-(benzo[d]oxazole-2,5-diyl))bis(acetyl))bis(azanediyl))bis(3-methylbutane-1,1-diyl))diboronic acid; (((2,2'-(((carbonylbis(azanediyl))bis(3-fluoro-4,1-phenylene))bis-(benzo[d]oxazole-2,5-diyl))bis(acetyl))bis(azanediyl))bis-(methylene))diboronic acid; 1,3-bis(1-(5,6-dimethylbenzo[d]oxazol-2-yl)piperidin-4-yl)urea; 1,3-bis(4-(5,6-dimethylbenzo[d]oxazol-2-yl)-2-fluorophenyl)urea; 1,3-bis(4-(5,6-dimethylbenzo[d]oxazol-2-yl)phenyl)urea; 1,3-bis[4-(5,6-dimethyl-1H-benzimidazol-2-yl)phenyl]urea; 2,2'-((((carbonylbis(azanediyl))bis(4,1-phenylenesulfonyl))bis-(azanediyl))bis(3,1-phenylene))diacetic acid; 2,2'-((((Iminomethylene)bis(azanediyl))bis(4,1-phenylene))bis-(benzo[d]oxazole-2,5-diyl))diacetic acid; 2,2'-(((4,4'-(2-hydroxypropane-1,3-diyl)bis(benzoyl))bis-(azanediyl))bis(3,1-phenylene))diacetic acid; 2,2'-(((4,4'-(2-oxopropane-1,3-diyl)bis(benzoyl))bis-(azanediyl))bis(3,1-phenylene))diacetic acid; 2,2'-(((4,4'-(carbonylbis(azanediyl))bis(benzoyl))bis(azanediyl))-bis(3,1-phenylene))diacetic acid; 2,2'-(((4,4'-(carbonylbis(azanediyl))bis(benzoyl))bis(azanediyl))-bis(4-hydroxy-3,1-phenylene))diacetic acid; 2,2'-(((4,4'-(thiocarbonylbis(azanediyl))bis(3-fluorobenzoyl))bis-(azanediyl))bis(3,1-phenylene))diacetic acid; 2,2'-(((carbonylbis(azanediyl))bis(3,1-phenylene))bis(benzo[d]-oxazole-2,5-diyl))diacetic acid; 2,2'-(((carbonylbis(azanediyl))bis(3-fluoro-4,1-phenylene))bis-(1H-benzo[d]imidazole-2,5-diyl))diacetic acid; 2,2'-(((carbonylbis(azanediyl))bis(3-fluoro-4,1-phenylene))bis-(benzo[d]oxazole-2,5-diyl))bis(N-isopentylacetamide); 2,2'-(((carbonylbis(azanediyl))bis(3-fluoro-4,1-phenylene))bis-(benzo[d]oxazole-2,5-diyl))diacetic acid (causes inhibition of the proliferation of human CME-1 synovial sarcoma cells); 2,2'-(((carbonylbis(azanediyl))bis(4,1-phenylene))bis(benzo[d]-oxazole-2,5-diyl))diacetic acid; 2,2'-(((carbonylbis(azanediyl))bis(piperidine-4,1-diyl))bis(benzo-[d]oxazole-2,5-diyl))diacetic acid; 2,2'-(((thiocarbonylbis(azanediyl))bis(3-fluoro-4,1-phenylene))-bis(1H-benzo[d]imidazole-2,5-diyl))diacetic acid; 2,2'-(((thiocarbonylbis(azanediyl))bis(3-fluoro-4,1-phenylene))-bis(benzo[d]oxazole-2,5-diyl))diacetic acid; 2,2'-(((thiocarbonylbis(azanediyl))bis(4,1-phenylene))bis(benzo-[d]oxazole-2,5-diyl))diacetic acid; 2,2'-((2,2'-(((carbonylbis(azanediyl))bis(3-fluoro-4,1-phenylene))bis(1H-benzo[d]imidazole-2,5-diyl))bis(acetyl))bis-(azanediyl))bis(3-phenylpropanoic acid); 2,2'-((2,2'-(((carbonylbis(azanediyl))bis(3-fluoro-4,1-phenylene))bis(benzo[d]oxazole-2,5-diyl))bis(acetyl))bis-(azanediyl))bis(3-phenylpropanoic acid); 2,2'-((2,2'-(((carbonylbis(azanediyl))bis(3-fluoro-4,1-phenylene))bis(benzo[d]oxazole-2,5-diyl))bis(acetyl))bis-(azanediyl))diacetic acid; 2,2'-((2,2'-(((carbonylbis(azanediyl))bis(3-fluoro-4,1-phenylene))bis(benzo[d]oxazole-2,5-diyl))bis(acetyl))bis-(azanediyl))dipropionic acid; 2,2'-((2,2'-(((thiocarbonylbis(azanediyl))bis(3-fluoro-4,1-phenylene))bis(benzo[d]oxazole-2,5-diyl))bis(acetyl))bis-(azanediyl))diacetic acid; 2-(3-(4-(3-(4-((5-(carboxymethyl)-2-hydroxyphenyl)carbamoyl)-phenyl)-2-hydroxypropyl)-3-hydroxybenzamido)phenyl)acetic acid; 3,3'-((4,4'-(carbonylbis(azanediyl))bis(benzoyl))bis(azanediyl))-dibenzoic acid; 5-[2-[4-([4-[(3-bromo-4-methoxybenzoyl)amino]benzyl]amino)-3-fluorophenyl]-1H-benzimidazol-5-yl]-4-oxopentanoic acid (i.e. SST0871AA1); symmetrical benzazolyl derivatives show potent anti-heparanase activity, synthesis, and molecular docking studies, overview. The anti-metastatic potential of compounds 2,2'-(((carbonylbis(azanediyl))bis(3-fluoro-4,1-phenylene))bis-(benzo[d]oxazole-2,5-diyl))diacetic acid, 2,2'-((2,2'-(((carbonylbis(azanediyl))bis(3-fluoro-4,1-phenylene))bis(benzo[d]oxazole-2,5-diyl))bis(acetyl))bis-(azanediyl))diacetic acid, and 2,2'-((2,2'-(((thiocarbonylbis(azanediyl))bis(3-fluoro-4,1-phenylene))bis(benzo[d]oxazole-2,5-diyl))bis(acetyl))bis-(azanediyl))diacetic acid, proves the inhibition of the expression of proangiogenic factors in tumor cells. Molecular modeling of inhibitor binding and mechanism
Inhibitors (-): SST0001 (N-acetylated, glycol-split heparin); [2-(4-[[(2E)-3-(4-bromophenyl)prop-2-enoyl]amino]phenyl)-1,3-benzoxazol-5-yl]acetic acid; [2-[4-([4-[(3-bromo-4-methoxybenzoyl)amino]benzyl]amino)-3-fluorophenyl]-1H-benzimidazol-5-yl]acetic acid (i.e. SST0867AA1)
IC50: 0.000005 mM for SST0001 (pH 5.0 37°C, recombinant enzyme); 0.00001 mM for (((2,2'-(((carbonylbis(azanediyl))bis(3-fluoro-4,1-phenylene))bis-(benzo[d]oxazole-2,5-diyl))bis(acetyl))bis(azanediyl))bis-(methylene))diboronic acid (pH 5.0 37°C, recombinant enzyme); 0.00008 mM for 2,2'-((2,2'-(((thiocarbonylbis(azanediyl))bis(3-fluoro-4,1-phenylene))bis(benzo[d]oxazole-2,5-diyl))bis(acetyl))bis-(azanediyl))diacetic acid (pH 5.0 37°C, recombinant enzyme); 0.00018 mM for 2,2'-(((carbonylbis(azanediyl))bis(3-fluoro-4,1-phenylene))bis-(benzo[d]oxazole-2,5-diyl))diacetic acid (pH 5.0 37°C, recombinant enzyme); 0.00037 mM for 2,2'-((2,2'-(((carbonylbis(azanediyl))bis(3-fluoro-4,1-phenylene))bis(benzo[d]oxazole-2,5-diyl))bis(acetyl))bis-(azanediyl))dipropionic acid (pH 5.0 37°C, recombinant enzyme); 0.00042 mM for [2-(4-[[(2E)-3-(4-bromophenyl)prop-2-enoyl]amino]phenyl)-1,3-benzoxazol-5-yl]acetic acid (pH 5.0 37°C, recombinant enzyme); 0.00045 mM for 2,2'-((2,2'-(((carbonylbis(azanediyl))bis(3-fluoro-4,1-phenylene))bis(benzo[d]oxazole-2,5-diyl))bis(acetyl))bis-(azanediyl))diacetic acid (pH 5.0 37°C, recombinant enzyme); 0.00056 mM for 1,3-bis[4-(5,6-dimethyl-1H-benzimidazol-2-yl)phenyl]urea (pH 5.0 37°C, recombinant enzyme); 0.00064 mM for 5-[2-[4-([4-[(3-bromo-4-methoxybenzoyl)amino]benzyl]amino)-3-fluorophenyl]-1H-benzimidazol-5-yl]-4-oxopentanoic acid (pH 5.0 37°C, recombinant enzyme); 0.00072 mM for 2,2'-((2,2'-(((carbonylbis(azanediyl))bis(3-fluoro-4,1-phenylene))bis(benzo[d]oxazole-2,5-diyl))bis(acetyl))bis-(azanediyl))bis(3-phenylpropanoic acid) (pH 5.0 37°C, recombinant enzyme); 0.00082 mM for 2,2'-((2,2'-(((carbonylbis(azanediyl))bis(3-fluoro-4,1-phenylene))bis(1H-benzo[d]imidazole-2,5-diyl))bis(acetyl))bis-(azanediyl))bis(3-phenylpropanoic acid) (pH 5.0 37°C, recombinant enzyme); 0.00098 mM for 2,2'-(((carbonylbis(azanediyl))bis(3-fluoro-4,1-phenylene))bis-(1H-benzo[d]imidazole-2,5-diyl))diacetic acid (pH 5.0 37°C, recombinant enzyme); 0.00099 mM for 2,2'-(((thiocarbonylbis(azanediyl))bis(3-fluoro-4,1-phenylene))-bis(1H-benzo[d]imidazole-2,5-diyl))diacetic acid (pH 5.0 37°C, recombinant enzyme); 0.0014 mM for 2,2'-(((thiocarbonylbis(azanediyl))bis(3-fluoro-4,1-phenylene))-bis(benzo[d]oxazole-2,5-diyl))diacetic acid (pH 5.0 37°C, recombinant enzyme); 0.00176 mM for 2,2'-(((4,4'-(carbonylbis(azanediyl))bis(benzoyl))bis(azanediyl))-bis(3,1-phenylene))diacetic acid (pH 5.0 37°C, recombinant enzyme); 0.00181 mM for 2,2'-(((thiocarbonylbis(azanediyl))bis(4,1-phenylene))bis(benzo-[d]oxazole-2,5-diyl))diacetic acid (pH 5.0 37°C, recombinant enzyme); 0.00261 mM for 2,2'-(((4,4'-(thiocarbonylbis(azanediyl))bis(3-fluorobenzoyl))bis-(azanediyl))bis(3,1-phenylene))diacetic acid (pH 5.0 37°C, recombinant enzyme); 0.00273 mM for 2,2'-(((4,4'-(carbonylbis(azanediyl))bis(benzoyl))bis(azanediyl))-bis(4-hydroxy-3,1-phenylene))diacetic acid (pH 5.0 37°C, recombinant enzyme); 0.00286 mM for [2-[4-([4-[(3-bromo-4-methoxybenzoyl)amino]benzyl]amino)-3-fluorophenyl]-1H-benzimidazol-5-yl]acetic acid (pH 5.0 37°C, recombinant enzyme); 0.0032 mM for 2,2'-(((carbonylbis(azanediyl))bis(4,1-phenylene))bis(benzo[d]-oxazole-2,5-diyl))diacetic acid (pH 5.0 37°C, recombinant enzyme); 0.00487 mM for (((2,2'-(((carbonylbis(azanediyl))bis(3-fluoro-4,1-phenylene))bis-(benzo[d]oxazole-2,5-diyl))bis(acetyl))bis(azanediyl))bis(3-methylbutane-1,1-diyl))diboronic acid (pH 5.0 37°C, recombinant enzyme); 0.00602 mM for 2,2'-((((Iminomethylene)bis(azanediyl))bis(4,1-phenylene))bis-(benzo[d]oxazole-2,5-diyl))diacetic acid (pH 5.0 37°C, recombinant enzyme); 0.00917 mM for 3,3'-((4,4'-(carbonylbis(azanediyl))bis(benzoyl))bis(azanediyl))-dibenzoic acid (pH 5.0 37°C, recombinant enzyme); 0.01 mM for (((2,2'-(((carbonylbis(azanediyl))bis(3-fluoro-4,1-phenylene))bis-(1H-benzo[d]imidazole-2,5-diyl))bis(acetyl))bis(azanediyl))bis-(methylene))diboronic acid (above, pH 5.0 37°C, recombinant enzyme); 0.01 mM for (((2,2'-(((carbonylbis(azanediyl))bis(3-fluoro-4,1-phenylene))bis-(benzo[d]oxazole-2,5-diyl))bis(acetyl))bis(azanediyl))bis(3-methylbutane-1,1-diyl))diboronic acid (above, pH 5.0 37°C, recombinant enzyme)
IC50: 0.01 mM for 1,3-bis(1-(5,6-dimethylbenzo[d]oxazol-2-yl)piperidin-4-yl)urea (above, pH 5.0 37°C, recombinant enzyme); 0.01 mM for 1,3-bis(4-(5,6-dimethylbenzo[d]oxazol-2-yl)-2-fluorophenyl)urea (above, pH 5.0 37°C, recombinant enzyme); 0.01 mM for 1,3-bis(4-(5,6-dimethylbenzo[d]oxazol-2-yl)phenyl)urea (above, pH 5.0 37°C, recombinant enzyme); 0.01 mM for 2,2'-((((carbonylbis(azanediyl))bis(4,1-phenylenesulfonyl))bis-(azanediyl))bis(3,1-phenylene))diacetic acid (above, pH 5.0 37°C, recombinant enzyme); 0.01 mM for 2,2'-(((4,4'-(2-hydroxypropane-1,3-diyl)bis(benzoyl))bis-(azanediyl))bis(3,1-phenylene))diacetic acid (above, pH 5.0 37°C, recombinant enzyme); 0.01 mM for 2,2'-(((4,4'-(2-oxopropane-1,3-diyl)bis(benzoyl))bis-(azanediyl))bis(3,1-phenylene))diacetic acid (above, pH 5.0 37°C, recombinant enzyme); 0.01 mM for 2,2'-(((carbonylbis(azanediyl))bis(3,1-phenylene))bis(benzo[d]-oxazole-2,5-diyl))diacetic acid (above, pH 5.0 37°C, recombinant enzyme); 0.01 mM for 2,2'-(((carbonylbis(azanediyl))bis(3-fluoro-4,1-phenylene))bis-(benzo[d]oxazole-2,5-diyl))bis(N-isopentylacetamide) (above, pH 5.0 37°C, recombinant enzyme); 0.01 mM for 2,2'-(((carbonylbis(azanediyl))bis(piperidine-4,1-diyl))bis(benzo-[d]oxazole-2,5-diyl))diacetic acid (above, pH 5.0 37°C, recombinant enzyme); 0.01 mM for 2,2'-((2,2'-(((carbonylbis(azanediyl))bis(3-fluoro-4,1-phenylene))bis(1H-benzo[d]imidazole-2,5-diyl))bis(acetyl))bis-(azanediyl))bis(3-phenylpropanoic acid) (above, pH 5.0 37°C, recombinant enzyme); 0.01 mM for 2-(3-(4-(3-(4-((5-(carboxymethyl)-2-hydroxyphenyl)carbamoyl)-phenyl)-2-hydroxypropyl)-3-hydroxybenzamido)phenyl)acetic acid (above, pH 5.0 37°C, recombinant enzyme)
Function: physiological function (the upregulation of heparanase expression increases tumor size, angiogenesis, and metastasis, represents a validated target in the anti-cancer field)
Source tissue: carcinoma cell (upregulation of heparanase expression); CME-1 cell; fibrosarcoma cell; glioblastoma cell; HT-1080 cell; osteosarcoma cell; synovial sarcoma cell; U-87MG cell; U2-OS cell
pH optimum: 5 (assay at)
Temperature optimum: 37 °C (assay at)
Application: drug development (the upregulation of heparanase expression increases tumor size, angiogenesis, and metastasis, represents a validated target in the anti-cancer field. 2-(4-(4-(bromo-methoxybenzamido)benzylamino)phenyl) benzazole derivatives act as anti-heparanase agents, proposing this scaffold for development of broadly effective heparanase inhibitors. Symmetrical 2-aminophenyl benzazolyl-5-acetate derivatives, proving that symmetrical compounds, are more effective than asymmetrical analogues)
Names used: endo-beta-D-glucuronidase; HPSE

Bohlmann, L.; Tredwell, G.D.; Yu, X.; Chang, C.W.; Haselhorst, T.; Winger, M.; Dyason, J.C.; Thomson, R.J.; Tiralongo, J.; Beacham, I.R.; Blanchard, H.; von Itzstein, M. Functional and structural characterization of a heparanase (2015), Nat. Chem. Biol., 11, 955-957 .
Organisms: Burkholderia pseudomallei
Natural substrates and products: heparan sulfate + H2O -> ?
Substrates and products: heparan sulfate + H2O -> ? (enzyme BpHep is specific for heparan sulfate); activity assays using fluorescein isothiocyanate (FITC)-labeled glycosaminoglycans. NMR spectroscopic study of enzyme cleavage site specificity, overview
Function: evolution (the enzyme belongs to the glycoxadside hydrolase family 79, GH79, from GH clan A); NMR study of the endo cleavage mechanism of the heparanase, overview. Conserved active site regions, including a His-His-Tyr sequence. The BpHep residues Glu144 and Glu255 are predicted to be located at similar positions postulated for BhHep and are within loops between the beta-strands and alpha-helices, which is typical of TIM-barrel glycoside hydrolases, comparison to the human enzyme; physiological function (the enzyme degrades heparan sulfate (HS), a glycosaminoglycan (GAG), by hydrolysis of the beta-1,4-glycosidic linkage between glucuronic acid (GlcUA, G) and alpha-D-glucosamine (GlcN, N) residues. The overexpression of heparanase in cancers is well known and is associated with angiogenesis, inflammation and increased metastatic potential)
Variants: E144A (site-directed mutagenesis, conserved active site residue mutant); E255A (site-directed mutagenesis, conserved active site residue mutant)
Subunits: wild-type enzyme BpHep comprises two funcxadtional domains: a catalytic domain consisting of an (alpha/beta)8 barrel and a beta-sandwich C-terminal domain. In the catalytic domain of BpHepwt, amino acid residues Glu144 and Glu255, with commenxadsurate residues highly conserved in hHep, are the catalytic residues, with Glu144 acting as a proton donor and Glu255 as a nucleoxadphile. A canyon-like cleft made up of several polar and nonpolar residue forms a putative binding site. Three-dimensional structure analysis, overview
pH optimum: 4.5
pH range: 2.5-6.5 (activity range, profile overview)
Temperature optimum: 40 °C
Crystal structure: wild-type enzyme BpHep, X-ray diffraction structure determination and analysis at 1.60 A resolution, PDB ID 5BWI
Application: drug development (overexpression of hepaxadranase in cancers is well known and is associated with angiogenesis, inflammation and increased metastatic potential, making this enzyme a promising drug target)
Names used: BpHep; endo-beta-glucuronidase

Wu, L.; Viola, C.M.; Brzozowski, A.M.; Davies, G.J. Structural characterization of human heparanase reveals insights into substrate recognition (2015), Nat. Struct. Mol. Biol., 22, 1016-1022 .
Organisms: Homo sapiens
Protein: HPSE (Q9Y251)
Natural substrates and products: heparan sulfate + H2O -> ?
Substrates and products: heparan sulfate + H2O -> ? (enzyme HPSE catalyzes hydrolysis of internal GlcUA(beta1->4)GlcNS linkages in heparan sulfate, with net retention of anomeric configuration. HPSE breakdown of HS is not indiscriminate, but instead is restricted to a small subset of GlcUAs reflecting a requirement for specific N- and O-sulfation patterns on neighboring sugars); oligosaccharide complexes map the substrate-binding and sulfate recognition motifs. Analysis of the structural basis of HPSE substrate interactions, overview. HPSE interaction induces distortion of the substrate chain
Inhibitors (-): PI-88
Function: evolution (the enzyme belongs to the glycoxadside hydrolase family 79, GH79); malfunction (whilst controlled HPSE activity plays an important role in physiological processing of the extracellular matrix, aberrant HPSE expression is associated with inflammation and cancerous growth. The proliferative advantages conferred by HPSE lead to its upregulation by tumors in a variety of tissues, and HPSE overexpression correlates strongly with metastasis and worsened clinical prognoses); physiological function (enzyme HPSE present in late endosomes and lysosomes performs an essential housekeeping role in catabolic processing of internalized heparan sulfate proteoglycans (HSPGs). HPSE mediated breakdown of heparan sulfate in the extracellular matrix has several effects on the behavior of nearby cells. Weakening of structural heparan sulfate networks in the extracellular matrix and basement membranes directly facilitates cell motility and extravasation into surrounding tissues. Latent pools of growth factors stored by heparan sulfate are released upon breakdown by HPSE, promoting increased cell proliferation, motility and angiogenesis. Heparan sulfate fragments generated by HPSE activity can also activate downstream signaling cascades. Whilst controlled HPSE activity plays an important role in physiological processing of the extracellular matrix, aberrant HPSE expression is associated with inflammation and cancerous growth. The proliferative advantages conferred by HPSE lead to its upregulation by tumors in a variety of tissues, and HPSE overexpression correlates strongly with metastasis and worsened clinical prognoses)
Localisation: cell surface (HPSE can be trafficked to the cell surface or released into the extracellular matrix in order to effect breakdown of extracellular pools of heparan sulfate); endosome (late); extracellular (HPSE can be trafficked to the cell surface or released into the extracellular matrix in order to effect breakdown of extracellular pools of heparan sulfate); lysosome
Post-translational modification: glycoprotein (enzyme HPSE contains 6 putative N-glycosylation sites, all residing on the 50 kDa subunit. N-linked GlcNAcs (corresponding to N-glycan trees trimmed by endoglycosidase (Endo)H during protein preparation) are found in the apo-HPSE structure at Asn162, Asn200, Asn217, Asn238 and Asn459. Additionally a core alpha1->6 linked fucose is located on the GlcNAc linked to Asn459. No noticeable density corresponding to GlcNAc is observed at the N-glycosylation site Asn178, suggesting this position may not be well N-glycosylated during baculoviral expression, or that N-GlcNAc here is not compatible with crystal packing); proteolytic modification (an endo-acting binding cleft is exposed by proteolytic activation of latent proenzyme, proHPSE. Enzyme HPSE is initially translated as a pre-proenzyme, containing a signal sequence spanning Met1-Ala35. Cleavage of this signal sequence by signal peptidase leaves an inactive 65 kDa proHPSE, which must undergo further processing for activity. Proteolytic removal by cathepsin L of a linker spanning Ser110-Gln157 liberates an N-terminal 8 kDa subunit and a C-terminal 50 kDa subunit, which remain associated as a non-covalent heterodimer in mature active HPSE29)
Subunits: heterodimer (1 * 8000 + 1 * 50000, mature enzyme, SDS-PAGE); monomer (1 * 65000, inactive proenzyme, SDS-PAGE); tertiary structure of enzyme HPSE, overview. The domain architecture of HPSE comprises a (beta/alpha)8 domain flanked by a smaller beta-sandwich domain. Both 8 kDa and 50 kDa subunits are structurally involved in both domains: the 8 kDa subunit contributes one beta-sheet to the beta-sandwich, and the 1st beta-alpha-beta fold of the (beta/alpha)8 domain, with the remaining folds contributed by the 50 kDa subunit
Crystal structure: purified recombinant heterodimeric wild-type apo-enzyme, X-ray diffraction structure determiantion and analysis at 1.75 A resolution
Cloning: single gene, recombinant expression in Spodoptera frugiperda cells via baculovrius transfection method. The two subunits cotranslationally fold into mature heterodimeric HPSE, bypassing the 65 kDa proenzyme form and ensuring expression of only active enzyme
Purification: recombinant enzyme from insect cells
Names used: endo-beta-glucuronidase; HPSE

Bohdan, N.; Espin, S.; Aguila, S.; Teruel-Montoya, R.; Vicente, V.; Corral, J.; Martinez-Martinez, I. Heparanase activates antithrombin through the binding to its heparin binding site (2016), PLoS ONE, 11, e0157834 .
Organisms: Homo sapiens
Protein: HPSE (Q9Y251)
Natural substrates and products: heparanase, but not proheparanase, interacts directly with antithrombin in a non-covalent manner resulting in the activation of antithrombin. Complex formation and activity analysis, overview. The activation of Pro41Leu, Arg47Cys, Lys114Ala and Lys125Ala antithrombin mutants by heparanase is impaired
Function: physiological function (heparanase is an endoglycosidase that participates in morphogenesis, tissue repair, heparan sulphates turnover and immune response processes. It is overexpressed in tumor cells favoring the metastasis as it penetrates the endothelial layer that lines blood vessels and facilitates the metastasis by degradation of heparan sulphate proteoglycans of the extracellular matrix. Heparanase may also affect the hemostatic system in a non-enzymatic manner, up-regulating the expression of tissue factor, which is the initiator of blood coagulation, and dissociating tissue factor pathway inhibitor on the cell surface membrane of endothelial and tumor cells, thus resulting in a procoagulant state. Heparanase activates antithrombin through the binding to its heparin binding site. Activation of antithrombin, which is the most important endogenous anticoagulant, mainly accelerates factor Xa inhibition, supporting an allosteric activation effect. Heparanase may exert a non-enzymatic function interaction)
Localisation: extracellular matrix
Source tissue: commercial preparation (purified recombinant detagged enzyme); endothelium (the enzyme penetrates the endothelial layer that lines blood vessels); tumor cell
Cloning: recombinant expression of myc-DDK-tagged proheparanase in HEK-293T cells
Purification: recombinant myc-DDK-tagged proheparanase partially by tangential ultrafiltration
Names used: HPSE

Gutter-Kapon, L.; Alishekevitz, D.; Shaked, Y.; Li, J.P.; Aronheim, A.; Ilan, N.; Vlodavsky, I. Heparanase is required for activation and function of macrophages (2016), Proc. Natl. Acad. Sci. USA, 113, E7808-E7817 .
Organisms: Mus musculus
Protein: Hpse (Q6YGZ1)
Natural substrates and products: heparan sulfate + H2O -> ?
Function: malfunction (macrophages from heparanase-knockout (Hpa-KO) mice express lower levels of cytokines (e.g. TNFalpha, interleukin 1-beta) and exhibit lower motility and phagocytic capacities. Inoculation of control monocytes togetherwith Lewis lung carcinoma (LLC) cells into Hpa-KO mice results in nearly complete inhibition of tumor growth. In striking contrast, inoculating LLC cells together with monocytes isolated from Hpa-KO mice does not affect tumor growth, indicating that heparanase is critically required for activation and function of macrophages); physiological function (heparanase is an endo-beta-glucuronidase that cleaves heparan sulfate (HS) side chains presumably at sites of low sulfation. Heparanase is critically required for activation and function of macrophages. Heparanase activates Erk, p38, and JNK signaling in macrophages by a linear cascade, leading to increased c-Fos levels and induction of cytokine expression in a manner that apparently does not require heparanase enzymatic activity. Heparanase is a key mediator of macrophage activation and function in tumorigenesis and cross-talk with the tumor microenvironment. Heparanase from the tumor microenvironment supports tumor growth. Mutant Hpa-KO macrophages do not attenuate tumor growth)
Source tissue: carcinoma cell; Lewis lung carcinoma cell; macrophage
Variants: generation of heparanase-knockout (Hpa-KO) mice, reduced cytokine expression and motility of heparanase-deficient macrophages, phenotype, overview
Application: drug development (the emerging role of heparanase in tumor initiation, growth, metastasis, and chemoresistance is well recognized and is encouraging the development of heparanase inhibitors as anticancer drugs for humans)
Names used: endo-beta-glucuronidase; HPA

Ushakov, V.; Tsidulko, A.; De La Bourdonnaye, G.; Kazanskaya, G.; Volkov, A.; Kiselev, R.; Kobozev, V.; Kostromskaya, D.; Gaytan, A.; Krivoshapkin, A.; Aidagulova, S.; Grigorieva, E. Heparan sulfate biosynthetic system is inhibited in human glioma due to EXT1/2 and HS6ST1/2 down-regulation (2017), Int. J. Mol. Sci., 18, 2301 .
Organisms: Homo sapiens
Protein: HPSE (Q9Y251)
Function: physiological function (the enzyme is involved in heparan sulfate biosynthesis)
Expression: down-regulated (the overall transcriptional activity of the main heparan sulfate biosynthesis-involved genes (EXT1, EXT2, NDST1, NDST2, GLCE, HS2ST1, HS3ST1, HS3ST2, HS6ST1, HS6ST2, SULF1, SULF2, HPSE) is decreased by 1.5-2fold in Grade II-III glioma (p < 0.01) and by 3-fold in Grade IV glioma (glioblastoma multiforme, GBM) (p < 0.05), as compared with the para-tumourous tissue)
Source tissue: glioma cell
Names used: HPSE